G226 compound
Homo sapiens, Comparative Toxicogenomics Database, MeSH C000600490

G226 compound results in increased activity of protein:
- CASP3, CASP8, CASP9 (PMID 25066322)

G226 compound results in increased expression of protein:
- SQSTM1 (PMID 25066322)

Effects on cell and tissue processes:
- G226 compound results in increased positive regulation of autophagy, in Mammary Glands, Human, Cell Line, Tumor (PMID 25066322)
- G226 compound results in decreased positive regulation of cell population proliferation, in Mammary Glands, Human, Cell Line, Tumor (PMID 25066322)
- G226 compound results in increased positive regulation of mitochondrial outer membrane permeabilization involved in apoptotic signaling pathway, in Mammary Glands, Human, Cell Line, Tumor (PMID 25066322)
